L-fucose degradation in Haemophilus influenzae (strain ATCC 51907 / DSM 11121 / KW20 / Rd)

Class: Carbohydrate degradation

Sub-pathway: L-lactaldehyde and glycerone phosphate from L-fucose
Step 1 of 3: L-fucose isomerase, gene fucI (HI_0614), UniProt P44779, EC 5.3.1.25
  L-fucose = L-fuculose [RHEA:17233]
  Cofactors: Mn(2+)
  Location: Cytoplasm
  Function: Converts the aldose L-fucose into the corresponding ketose L-fuculose.
  Evidence for the pathway: by sequence model
Step 2 of 3: L-fuculokinase, gene fucK (HI_0613), UniProt P44399, EC 2.7.1.51
  L-fuculose + ATP = L-fuculose 1-phosphate + ADP + H(+) [RHEA:12376]
  Cofactors: Mg(2+)
  Evidence for the pathway: by sequence model
Step 3 of 3: L-fuculose phosphate aldolase, gene fucA (HI_0611), UniProt P44777, EC 4.1.2.17
  L-fuculose 1-phosphate = (S)-lactaldehyde + dihydroxyacetone phosphate [RHEA:12933]
  Cofactors: Zn(2+)
  Function: Involved in the degradation of L-fucose and D-arabinose. Catalyzes the reversible cleavage of L-fuculose 1-phosphate (Fuc1P) to yield dihydroxyacetone phosphate (DHAP) and L-lactaldehyde.
  Evidence for the pathway: by sequence model
